Microsatellite DNA-derived oligodeoxynucleotide attenuates lipopolysaccharide-induced acute lung injury in mice by inhibiting the HMGB1-TLR4-NFKB signaling pathway
A microsatellite DNA-derived oligodeoxynucleotide attenuates lipopolysaccharide-induced acute lung injury in mice by inhibiting the HMGB1-TLR4-NF-κB signaling pathway. Chenghua Zhang, et al. Front Microbiol. 2022;13:964112. PMC9386506, F6

Scheme of the anti-inflammatory mechanisms of MS19 via the inhibition of NF-κB signaling and HMGB1 release in LPS/TLR4 pathway. MS19 inhibits the phosphorylation of p65 NF-κB and release of HMGB1 induced by LPS (red solid line); MS19 does not inhibit the phosphorylation of TAK-1, ERK, and p38 MAPK (red cross); our previous study reported that MS19 inhibits the expression and nuclear translocation of IRF5 (red dotted line).

Candidate Homo sapiens genes, from OCR of the figure and alias matching: HMGB1, IRF5, TRAF6, IRAK4, MYD88, TLR4, TAB2, TAB3, TAB1, IRAK1
